Kogan2001_aPTT_coagulation (BioModels MODEL1109160001)

Publication: PMID 11248291

Compartments: compartment_1 (size 1)

Species
- XIIa: symbol species_1; initial 0.173
- Va: symbol species_2; initial 0
- Va_Xa: symbol species_3; initial 0
- Xa: symbol species_4; initial 0
- IXa: symbol species_5; initial 0
- VIIIa: symbol species_6; initial 0
- VIIIa_IXa: symbol species_7; initial 0
- ATIII: symbol species_8; initial 3.4
- IIa: symbol species_9; initial 0
- IIa_ATIII: symbol species_10; initial 0
- IIa_alpha1AT: symbol species_11; initial 0
- alpha1AT: symbol species_12; initial 24.5
- IIa_alpha2M: symbol species_13; initial 0
- alpha2M: symbol species_14; initial 3.25
- Xa_ATIII: symbol species_15; initial 0
- Xa_alpha1AT: symbol species_16; initial 0
- TFPI: symbol species_17; initial 0.0025
- Xa_TFPI: symbol species_18; initial 0
- IXa_ATIII: symbol species_19; initial 0
- C1inh: symbol species_20; initial 1.27
- XIa: symbol species_21; initial 0.00496
- XIa_C1inh: symbol species_22; initial 0
- XIa_alpha1AT: symbol species_23; initial 0
- XIa_alpha2AP: symbol species_24; initial 0
- alpha2AP: symbol species_25; initial 0.888
- PAI1: symbol species_26; initial 5.85948e-05
- XIa_PAI1: symbol species_27; initial 0
- XIa_ATIII: symbol species_28; initial 0
- XI: symbol species_29; initial 0.0174
- IX: symbol species_30; initial 0.09
- X: symbol species_31; initial 0.133
- II: symbol species_32; initial 1.4
- V: symbol species_33; initial 0.021
- VIII: symbol species_34; initial 0.0007
- I: symbol species_35; initial 8.3
- Ia: symbol species_36; initial 0
- Xa_Va: symbol species_37; initial 0
- Va_Xa_ATIII: symbol species_38; initial 0
- Va_Xa_alpha1AT: symbol species_39; initial 0
- IXa_VIIIa_ATIII: symbol species_40; initial 0

Reactions
1. R6: XI => XIa
   modifier: XIIa (raises the rate)
   rate = compartment_1 * function_1(kcat, species_1, species_29, Km)
   with kcat = 0.68, Km = 2
2. R8: IX => IXa
   modifier: XIa (raises the rate)
   rate = compartment_1 * function_1(kcat, species_21, species_30, Km)
   with kcat = 225, Km = 0.35
3. R9: X => Xa
   modifier: IXa (raises the rate)
   rate = compartment_1 * function_1(kcat, species_5, species_31, Km)
   with kcat = 0.04, Km = 2
4. R10: X => Xa
   modifier: VIIIa_IXa (raises the rate)
   rate = compartment_1 * function_1(kcat, species_7, species_31, Km)
   with kcat = 1740, Km = 0.19
5. R11: II => IIa
   modifier: Xa (raises the rate)
   rate = compartment_1 * function_1(kcat, species_4, species_32, Km)
   with kcat = 2.25, Km = 0.058
6. R12: II => IIa
   modifier: Xa_Va (raises the rate)
   rate = compartment_1 * function_1(kcat, species_37, species_32, Km)
   with kcat = 200, Km = 1
7. R13: V => Va
   modifier: IIa (raises the rate)
   rate = compartment_1 * function_1(kcat, species_9, species_33, Km)
   with kcat = 14, Km = 0.0717
8. R14: V => Va
   modifier: Xa (raises the rate)
   rate = compartment_1 * function_1(kcat, species_4, species_33, Km)
   with kcat = 2.6, Km = 0.0104
9. R15: VIII => VIIIa
   modifier: IIa (raises the rate)
   rate = compartment_1 * function_1(kcat, species_9, species_34, Km)
   with kcat = 60, Km = 0.02
10. R16: I => Ia
   modifier: IIa (raises the rate)
   rate = compartment_1 * function_1(kcat, species_9, species_35, Km)
   with kcat = 5040, Km = 7.2
11. R17: Va + Xa => Va_Xa
   rate = compartment_1 * k1 * species_2 * species_4
   with k1 = 10000
12. R18: VIIIa + IXa => VIIIa_IXa
   rate = compartment_1 * k1 * species_6 * species_5
   with k1 = 10000
13. R19: IIa + ATIII => IIa_ATIII
   rate = compartment_1 * k1 * species_9 * species_8
   with k1 = 0.35
14. R20: IIa + alpha1AT => IIa_alpha1AT
   rate = compartment_1 * k1 * species_9 * species_12
   with k1 = 0.0047
15. R21: IIa + alpha2M => IIa_alpha2M
   rate = compartment_1 * k1 * species_9 * species_14
   with k1 = 0.0293
16. R22: Xa + ATIII => Xa_ATIII
   rate = compartment_1 * k1 * species_4 * species_8
   with k1 = 0.11
17. R23: Xa + alpha1AT => Xa_alpha1AT
   rate = compartment_1 * k1 * species_4 * species_12
   with k1 = 0.0157
18. R24: Xa + TFPI => Xa_TFPI
   rate = compartment_1 * k1 * species_4 * species_17
   with k1 = 960
19. R25: IXa + ATIII => IXa_ATIII
   rate = compartment_1 * k1 * species_5 * species_8
   with k1 = 0.0294
20. R26: XIa + C1inh => XIa_C1inh
   rate = compartment_1 * k1 * species_21 * species_20
   with k1 = 0.001
21. R27: XIa + alpha1AT => XIa_alpha1AT
   rate = compartment_1 * k1 * species_21 * species_12
   with k1 = 0.004
22. R28: XIa + ATIII => XIa_ATIII
   rate = compartment_1 * k1 * species_21 * species_8
   with k1 = 0.01
23. R29: XIa + alpha2AP => XIa_alpha2AP
   rate = compartment_1 * k1 * species_21 * species_25
   with k1 = 0.03
24. R30: XIa + PAI1 => XIa_PAI1
   rate = compartment_1 * k1 * species_21 * species_26
   with k1 = 12.6
25. Va_Xa inactivation by ATIII: Va_Xa + ATIII => Va_Xa_ATIII
   rate = compartment_1 * k1 * species_3 * species_8
   with k1 = 0.11
26. Va_Xa inactivation by alpha1AT: Va_Xa + alpha1AT => Va_Xa_alpha1AT
   rate = compartment_1 * k1 * species_3 * species_12
   with k1 = 0.0157
27. VIIIa-IXa inactivation by ATIII: VIIIa_IXa + ATIII => IXa_VIIIa_ATIII
   rate = compartment_1 * k1 * species_7 * species_8
   with k1 = 0.0294

Functions
- function_1(kcat, E, S, Km) = kcat * E * S / (Km + S)